Bfar (MGI:MGI:1914368)
Organism: Mus musculus
Type: Gene Ontology causal activity model

Annotated activities:
- Bfar acts causally upstream of or within negative regulation of apoptotic process [sequence orthology: GO_REF:0000008]
Other statements:
- Bfar (located in membrane) [sequence orthology: GO_REF:0000008]